Candidate Homo sapiens genes, from OCR of the figure and alias matching: PC, LPA, LPP

Caption: Representative pathways involved in the metabolism of diacylglycerol (DAG) and phosphatidic acid (PA). The biosynthetic pathways of DAG and PA are shown in blue and orange, respectively. The key enzymes of the DAG and PA biosynthetic pathway are shown in blue and orange italics, respectively. The enzyme inhibitors are represented in green font. The pathways involved in the degradation of DAG and PA are shown in black font. AT, acyltransferase; DHAP, dihydroxyacetone-3-phosphate; G3P, glycerol-3-phosphate; LPA, lysophosphatidic acid; LPAAT, LPA acyl transferase; LPP, lipid phosphate phosphatase; NPC, non-specific phospholipase C; PAP, phosphatidic acid phosphatase; PC, phosphatidylcholine; PE, phosphatidylethanolamine; PI, phosphatidylinositol; PIK, phosphatidylinositol kinase; PLC, phospholipase C; PLD, phospholipase D.
Paper: Beyond Lipid Signaling: Pleiotropic Effects of Diacylglycerol Kinases in Cellular Signaling. Jae Ang Sim, et al. Int J Mol Sci. 2020 Sep;21(18):6861. PMC7554708, F3
Pathway figure: Representative pathways involved in the metabolism of diacylglycerol (DAG) and phosphatidic acid (PA)
